Pathway figure: Depiction of the cone-specific retinoid (visual) cycle as it is presently understood
Paper: Acyl-CoA wax alcohol acyltransferase 2: its regulation and actions in support of color vision. William S. Blaner. J Lipid Res. 2017 Apr;58(4):633-635. PMC5392733, F1

Caption: Depiction of the cone-specific retinoid (visual) cycle as it is presently understood. The pathway involves the actions of enzymes and other proteins present in Müller cells and cone photoreceptors within the retina. The metabolic role and location of AWAT2 in this pathway is designated with the label “ARAT”. All-trans-retinol within the Müller cells is thought to undergo enzyme-catalyzed isomerization to 11-cis-retinol through the actions of dihydroceramide desaturase-1 (DES-1). 11-Cis-retinol after its translocation to the cone photoreceptors undergoes oxidation catalyzed by an 11-cis-retinol retinol dehydrogenase (11-cis-RDH) forming 11-cis-retinaldehyde, which binds to cone opsins forming visual pigment. The figure was taken directly from Reference .
